Curated chemical-gene interactions, Comparative Toxicogenomics Database
Organism: organism not stated

Interactions in context:
- the compound binds to and results in increased activity of F2RL3 protein (PMID 16702038)

Compound: alanyl-tyrosyl-prolyl-glycyl-lysyl-phenylalanine (MeSH C455901)
